One subsystem of Herrgård2008_MetabolicNetwork_Yeast (BioModels MODEL0072364382), a genome-scale metabolic model of Saccharomyces cerevisiae: 5 reactions.

1. Exo-1,3-beta-glucan glucohydrase, EC 3.2.1.58
   1,3-beta-D-Glucan + H2O <=> D-Glucose  (extracellular)
   Evidence: PMID 8458852

2. Exo-1,3-beta-glucan glucohydrase, EC 3.2.1.6
   1,3-beta-D-Glucan + H2O <=> D-Glucose  (extracellular)
   Evidence: PMID 8458852

3. Exo-1,3-beta-glucan glucohydrase, EC 3.2.1.58
   1,3-beta-D-Glucan + H2O <=> D-Glucose  (extracellular)
   Evidence: PMID 8458852

4. Exo-1,3-beta-glucan glucohydrase, EC 3.2.1.58
   1,3-beta-D-Glucan + H2O <=> D-Glucose  (extracellular)
   Evidence: PMID 8458852

5. Exo-1,3-beta-glucan glucohydrase, EC 3.2.1.58
   1,3-beta-D-Glucan + H2O <=> D-Glucose  (extracellular)
   Evidence: PMID 8458852

Subsystem: Starch and Sucrose Metabolism